RHEA:81051: 3,4-dihydroxy-5-methoxyphenethylamine + S-adenosyl-L-methionine = 3-hydroxy-4,5-dimethoxyphenethylamine + S-adenosyl-L-homocysteine + H(+)

Left side:
- 3,4-dihydroxy-5-methoxyphenethylamine [3,4-dihydroxy-5-methoxyphenethylaminium]: CHEBI:231763; formula C9H14NO3, charge 1; SMILES COc1cc(CC[NH3+])cc(O)c1O
- S-adenosyl-L-methionine [S-adenosyl-L-methionine zwitterion]: CHEBI:59789; formula C15H23N6O5S, charge 1; SMILES C[S+](CC[C@H]([NH3+])C(=O)[O-])C[C@H]1O[C@@H](n2cnc3c(N)ncnc32)[C@H](O)[C@@H]1O
Right side:
- 3-hydroxy-4,5-dimethoxyphenethylamine [3-hydroxy-4,5-dimethoxyphenethylaminium]: CHEBI:231769; formula C10H16NO3, charge 1; SMILES COc1cc(CC[NH3+])cc(O)c1OC
- S-adenosyl-L-homocysteine [S-adenosyl-L-homocysteine zwitterion]: CHEBI:57856; formula C14H20N6O5S, charge 0; SMILES Nc1ncnc2c1ncn2[C@@H]1O[C@H](CSCC[C@H]([NH3+])C(=O)[O-])[C@@H](O)[C@H]1O
- H(+) [hydron]: CHEBI:15378; formula H, charge 1; SMILES [H+]
Reaction SMILES (left to right): COC1=CC(CC[NH3+])=CC(O)=C1O.C[S+](CC[C@H]([NH3+])C(=O)[O-])C[C@H]1O[C@@H](N2C=NC3=C2N=CN=C3N)[C@H](O)[C@@H]1O>>COC1=CC(CC[NH3+])=CC(O)=C1OC.NC1=NC=NC2=C1N=CN2[C@@H]1O[C@H](CSCC[C@H]([NH3+])C(=O)[O-])[C@@H](O)[C@H]1O.[H+]
Status: approved, chemically balanced.

Enzymes curated in Swiss-Prot (3 proteins, 1 organisms):
- Lophophora williamsii (Peyote) (Echinocactus williamsii): OMT12, O-methyltransferase 12 (A0AA51Z0J6; physiological direction left-to-right; experimental; PMID:37675639); OMT10, O-methyltransferase 10 (P0DXJ7; physiological direction left-to-right; experimental; PMID:38835170); OMT11, O-methyltransferase 11 (P0DXJ8; physiological direction left-to-right; experimental; PMID:38835170)

Literature: PMID:37675639, PMID:38835170
